EC 1.14.99.1: prostaglandin-endoperoxide synthase (BRENDA) (part 3 of 4)

Goncalves, L.L.; Ramkissoon, A.; Wells, P.G. Prostaglandin H synthase-1-catalyzed bioactivation of neurotransmitters, their precursors, and metabolites: oxidative DNA damage and electron spin resonance spectroscopy studies (2009), Chem. Res. Toxicol., 22, 842-852.
Organisms: Ovis aries
Protein: PTGS1 (P05979)
Inhibitors (-): 5,8,11,14-Eicosatetraynoic acid (complete inhibition at 0.04 mM)
Names used: PHS-1 (PHS is a dual-function enzyme, having a cyclooxygenase and a hydroperoxidase component); prostaglandin H synthase-1

Seo, H.; Kim, M.; Choi, Y.; Lee, C.K.; Ka, H. Analysis of lysophosphatidic acid (LPA) receptor and LPA-induced endometrial prostaglandin-endoperoxide synthase 2 expression in the porcine uterus (2008), Endocrinology, 149, 6166-6175.
Organisms: Sus scrofa
Substrates and products: arachidonate + AH2 + O2 -> prostaglandin H2 + A + H2O
Cofactors: heme
Expression: up-regulated (0.1 and 0.001 mM lysophosphatidic acid increases PTGS2 mRNA abundance in the uterine endometrium, the lysophosphatidic acid-induced increase of PTGS2 expression is reduced by cotreatment with Ki-16425)
Source tissue: uterine endometrium; uterus
Names used: cyclooxygenase 2; PG G/H synthase 2; prostaglandin-endoperoxide synthase 2; PTGS2

Liu, J.; Park, E.S.; Jo, M. Runt-related transcription factor 1 regulates luteinized hormone-induced prostaglandin-endoperoxide synthase 2 expression in rat periovulatory granulosa cells (2009), Endocrinology, 150, 3291-3300.
Organisms: Rattus norvegicus
Function: physiological function (periovulatory expression of the Ptgs2 gene is essential for ovulation)
Expression: up-regulated (luteinized hormone induces prostaglandin-endoperoxide synthase 2 expression in periovulatory granulosa cells, the induction in part results from Runt-related transcription factor 1-mediated transactivation of the Ptgs2 promoter)
Source tissue: granulosa cell (periovulatory granulosa cell)
Names used: prostaglandin-endoperoxide synthase 2; PTGS2

Enami, Y.; Bandi, S.; Kapoor, S.; Krohn, N.; Joseph, B.; Gupta, S. Hepatic stellate cells promote hepatocyte engraftment in rat liver after prostaglandin-endoperoxide synthase inhibition (2009), Gastroenterology, 136, 2356-2364.
Organisms: Rattus norvegicus
Protein: Ptgs2 (P35355), Ptgs1 (Q63921)
Substrates and products: arachidonate + AH2 + O2 -> prostaglandin H2 + A + H2O
Inhibitors (-): celecoxib; naproxen
Expression: up-regulated (transplantation of hepatocytes induces hepatic expression of prostaglandin-endoperoxide synthase isoform 1 (5fold)); up-regulated (transplantation of hepatocytes induces hepatic expression of prostaglandin-endoperoxide synthase isoform 2 (2.8fold))
Source tissue: liver
Names used: prostaglandin-endoperoxide synthase 1 (isoform); prostaglandin-endoperoxide synthase 2 (isoform); PTGS1 (isoform); PTGS2 (isoform)

Gersting, J.A.; Schaub, C.E.; Wood, C.E. Development of prostaglandin endoperoxide synthase expression in the ovine fetal central nervous system and pituitary (2009), Gene Expr. Patterns, 9, 603-611.
Organisms: Ovis aries
Protein: PTGS1 (P05979), PTGS2 (P79208)
Expression: down-regulated (the hippocampus exhibits decreases in PGHS-1 mRNA after 80 days of gestational age); up-regulated (brainstem PGHS-1 exhibits robust increases in mRNA postpartum, cerebellar PGHS-1 mRNA is upregulated at 120 days of gestational age); up-regulated (the hippocampus exhibits increases in PGHS-2 mRNA after 80 days of gestational age, brainstem and cortex PGHS-2 exhibit robust increases in mRNA postpartum, cerebellar PGHS-2 mRNA is upregulated at 120 days of gestational age)
Source tissue: brain (fetal brain); brain stem (PGHS-2 has lowest abundance in brain stem and pituitary gland); brain stem (PGSHS-1 has lowest abundance in brain stem and pituitary gland); cerebellum; cerebral cortex (PGHS-2 has highest abundance in hippocampus and cerebral cortex); cerebral cortex (PGSHS-1 has highest abundance in hippocampus and cerebral cortex); hippocampus (PGHS-2 has highest abundance in hippocampus and cerebral cortex); hippocampus (PGSHS-1 has highest abundance in hippocampus and cerebral cortex); pituitary gland (PGHS-2 has lowest abundance in brain stem and pituitary gland); pituitary gland (PGSHS-1 has lowest abundance in brain stem and pituitary gland)
Names used: PGHS-1 (isoform); PGHS-2 (isoform); prostaglandin endoperoxide synthase-1 (isoform); prostaglandin endoperoxide synthase-2 (isoform)

Ilyina, A.; Huerta-Guel, P.; Martinez-Hernandez, J.; Rodriguez-Martinez, J.; Gorokhovsky, A. Stability and activity of bovine prostaglandin H synthase immobilized on Opuntia imbricata (coyonoxtle) (2008), J. Mol. Catal. B, 51, 1-9.
Organisms: Bos taurus
Substrates and products: arachidonate + AH2 + O2 -> prostaglandin H2 + A + H2O
Localisation: microsome
Source tissue: vesicular gland
Stability: PGH-synthase immobilized on dry Opuntia imbricata trunk retains around 30-40% of initial activity, immobilized microsomes are able to catalyze several cycles of arachidonic acid transformation and are more stable than free enzyme solution upon storage at 4°C
Storage: 4°C, Opuntia imbricata-immobilized enzyme, 2 days, 90-95% loss of initial activity; 4°C, Opuntia imbricata-immobilized enzyme, 24 h, 36-48% of initial activity is maintained after storage; 4°C, Opuntia imbricata-immobilized enzyme, 4 days, complete loss of activity
Names used: PGH-synthase; prostaglandin H synthase

Kawakami, Y.; Nakamura, T.; Hosokawa, T.; Suzuki-Yamamoto, T.; Yamashita, H.; Kimoto, M.; Tsuji, H.; Yoshida, H.; Hada, T.; Takahashi, Y. Antiproliferative activity of guava leaf extract via inhibition of prostaglandin endoperoxide H synthase isoforms (2009), Prostaglandins Leukot. Essent. Fatty Acids, 80, 239-245.
Organisms: Homo sapiens, Ovis aries
Protein: PTGS1 (P23219), PTGS2 (P35354) [Homo sapiens]; PTGS1 (P05979), PTGS2 (P79208) [Ovis aries]
Substrates and products: arachidonic acid + AH2 + 2 O2 -> prostaglandin E2 + A + H2O [Homo sapiens, Ovis aries]; linoleic acid + AH2 + O2 -> 9-hydroxyoctadecadienoic acid + 13-hydroxyoctadecadienoic acid + ? [Homo sapiens, Ovis aries]
Inhibitors (-): guava leaf extract inhibits the catalytic activity of the PGHS-1 isoform using linoleic acid as substrate (IC50 value of 0.055 mg of dry leaf extract); guava leaf extract inhibits the catalytic activity of the PGHS-2 isoform using linoleic acid as substrate (IC50 value of 0.56 mg of dry leaf extract); isozyme PGHS-1 is hardly inhibited by ellagic acid; isozyme PGHS-2 is hardly inhibited by ellagic acid [Homo sapiens]; guava leaf extract inhibits the catalytic activity of the PGHS-1 and PGHS-2 isoforms using linoleic acid as substrate; guava leaf extract inhibits the catalytic activity of the PGHS-1 and PGHS-2 isoforms using linoleic acid as substrate; isozyme PGHS-1 is hardly inhibited by ellagic acid; isozyme PGHS-2 is hardly inhibited by ellagic acid [Ovis aries]; quercetin [Homo sapiens, Ovis aries]; quercetin 3-O-glucoside [Homo sapiens, Ovis aries]
IC50: 0.018 mM for quercetin (isozyme PGHS-1, in 100 mM Tris-HCl buffer (pH 7.4), at 24°C) [Homo sapiens]; 0.086 mM for quercetin (isozyme PGHS-2, in 100 mM Tris-HCl buffer (pH 7.4), at 24°C) [Homo sapiens]
KM: 0.0055 mM for linoleic acid (isozyme PGHS-1, in 100 mM Tris-HCl buffer (pH 7.4), at 24°C) [Homo sapiens]; 0.0068 mM for linoleic acid (isozyme PGHS-2, in 100 mM Tris-HCl buffer (pH 7.4), at 24°C) [Homo sapiens]
Cloning: expressed in colon carcinoma cells COLO320DM [Homo sapiens]
Names used: PGHS-1 (isoform) [Homo sapiens, Ovis aries]; PGHS-2 (isoform) [Homo sapiens, Ovis aries]; prostaglandin endoperoxide H synthase [Homo sapiens, Ovis aries]

Gillio-Meina, C.; Phang, S.H.; Mather, J.P.; Knight, B.S.; Kennedy, T.G. Expression patterns and role of prostaglandin-endoperoxide synthases, prostaglandin E synthases, prostacyclin synthase, prostacyclin receptor, peroxisome proliferator-activated receptor delta and retinoid x receptor alpha in rat endometrium during artificially-induced decidualization (2009), Reproduction, 137, 537-552.
Organisms: Rattus norvegicus
Protein: Ptgs2 (P35355), Ptgs1 (Q63921)
Expression: up-regulated (isozyme Ptgs2 transcript level significantly increases at 2 and 4 h after the deciduogenic stimulus with sesame oil is given, and the levels return to prestimulated levels at 8, 16, and 32 h. In contrast to isoform PTGS1 protein levels, PTGS2 protein is significantly higher at 8 h and remains elevated at 16 and 32 h. PTGS2 protein levels are significantly higher in stimulated endometrium at 8 and 32 h than in nonstimulated endometrium)
Source tissue: uterine endometrium
Molecular weight: 72000 Da (isozyme PTGS-2)
Names used: PG-endoperoxide synthetase; PTGS-1 (isoform); PTGS-2 (isoform)

Bedi, G.; Tonzibo, Z.; Oussou, K.; Choppard, C.; Mahy, J.; NGuessan, T. Effect of essential oil of chromoleana odorata (asteraceae) from ivory coast, on cyclooxygenase function of prostagladin-H synthase activity (2010), Afr. J. Pharm. Pharmacol., 4, 535-538.
Organisms: Ovis aries
Natural substrates and products: arachidonate + AH2 + O2 -> prostaglandin H2 + A + H2O
Activators (+): aqueous extracts of Chromoleana odorata, commonly used in traditional medicine as antiinflammatory drug against pains or as cataplasm to stop hemorrhage in Ivory Coast, the essential oil extracted from the fresh leaves activates the cyclooxygenase activity of the PGHS, overview
Function: aqueous extracts of Chromoleana odorata, commonly used in traditional medicine as antiinflammatory drug against pains or as cataplasm to stop hemorrhage in Ivory Coast, the essential oil extracted from the fresh leaves activates the cyclooxygenase activity of the PGHS, overview; physiological function (PGHS is involved in inflammation processes)
Localisation: microsome
Source tissue: seminal vesicle
pH optimum: 8.1 (assay at)
Temperature optimum: 37 °C (assay at)
Names used: cyclooxygenase; PGHS; prostagladin-H synthase

Trushkin, N.A.; Filimonov, I.S.; Vrzheshch, P.V. Inhibition of cyclooxygenase activity of prostaglandin-H-synthase by excess substrate (molecular oxygen) (2010), Biochemistry (Moscow), 75, 1368-1373.
Organisms: Ovis aries
Protein: male
Natural substrates and products: arachidonate + 2 O2 -> prostaglandin G2; prostaglandin G2 + AH2 -> prostaglandin H2 + A + H2O
Substrates and products: maximal values of the initial reaction rate and yield of the product are attained at oxygen concentration 0.05 mM
Inhibitors (-): O2 (the cyclooxygenase reaction is inhibited by an excess of dissolved oxygen, 0.5 mM O2 causes twofold decrease in the initial rate and maximal yield)
KM: the cyclooxygenase reaction shows Michaelis-Menten kinetics over a wide range of oxygen concentrations in the absence of electron donor. Kinetics analysis, overview
Function: metabolism (the enzyme catalyzes the committed step in prostaglandin biosynthesis)
Localisation: microsome
Source tissue: vesicular gland
pH optimum: 8 (assay at)
Temperature optimum: 25 °C (assay at)
Names used: cyclooxygenase; PGHS; prostaglandin-H-synthase

Lee, C.J.; Goncalves, L.L.; Wells, P.G. Embryopathic effects of thalidomide and its hydrolysis products in rabbit embryo culture: evidence for a prostaglandin H synthase (PHS)-dependent, reactive oxygen species (ROS)-mediated mechanism (2011), FASEB J., 25, 2468-2483.
Organisms: Oryctolagus cuniculus
Protein: isozymes PHS-1 and PHS-2
Inhibitors (-): 5,8,11,14-Eicosatetraynoic acid; Acetylsalicylic acid (irreversible inhibitor)
Function: PHS is involved in the mechanism of thalidomide to cause increased embryonic DNA oxidation measured as 8-oxoguanine leading to embryopathies, phenotype, overview. A prostaglandin H synthase-dependent, reactive oxygen species-mediated mechanism. Thalidomide teratogenicity was blocked by maternal pretreatment with acetylsalicylic acid, an irreversible inhibitor of prostaglandin H synthase
Source tissue: embryo
Names used: PHS; prostaglandin H synthase

Ramkissoon, A.; Wells, P.G. Human prostaglandin H synthase (hPHS)-1- and hPHS-2-dependent bioactivation, oxidative macromolecular damage, and cytotoxicity of dopamine, its precursor, and its metabolites (2011), Free Radic. Biol. Med., 50, 295-304.
Organisms: Homo sapiens
Natural substrates and products: arachidonate + AH2 + O2 -> prostaglandin H2 + A + H2O; dopamine precursor L-dihydroxyphenylalanine, i.e. L-DOPA, and metabolites dihydroxyphenylacetic acid, homovanillic acid, and 3-methoxytyramine may serve as substrates for prostaglandin H synthase-catalyzed bioactivation to free radical intermediates
Activators (+): arachidonic acid (exogenous, increases hPHS activity)
Inhibitors (-): DUP-697 (a standard PHS-2 inhibitor); SC-560 (a standard PHS-1 inhibitor)
Function: physiological function (PHS isozyme-dependent oxidative damage to proteins and DNA, and cytotoxicity, overview. hPHS-1- and hPHS-2-expressing cells incubated with dopamine, L-dihydroxyphenylalanine, dihydroxyphenylacetic acid, or homovanillic acid exhibit increased cytotoxicity compared to untransfected cells, and cytotoxicity is increased further by exogenous arachidonic acid, which increases hPHS activity. Isozyme-specific, PHS-dependent oxidative damage and cytotoxicity caused by neurotransmitters, their precursors, and their metabolites may contribute to neurodegeneration associated with aging)
pH optimum: 7.4 (assay at)
Temperature optimum: 37 °C (assay at)
Cloning: expression of isozymes PHS-1 and PHS-2 in CHO-K1 cells
Names used: PHS-1; PHS-2; prostaglandin H synthase

Vecchio, A.J.; Simmons, D.M.; Malkowski, M.G. Structural basis of fatty acid substrate binding to cyclooxygenase-2 (2010), J. Biol. Chem., 285, 22152-22163.
Organisms: Mus musculus
Protein: Ptgs2 (Q05769)
Natural substrates and products: arachidonate + AH2 + O2 -> prostaglandin H2 + A + H2O
Substrates and products: (4Z,7Z,10Z,13Z,16Z,19Z)-docosahexaenoic acid + AH2 + O2 -> ? + A + H2O (the substrate is bound in the cyclooxygenase channel of COX-2, binding structure, overview. The carboxylate of docosahexaenoate interacts with Arg120 and Tyr355 at the base of the channel and the omega-end abuts the side chain of Ile377 near Gly533 in the hydrophobic groove above Ser530); (5Z,8Z,11Z,14Z,17Z)-eicosapentaenoic acid + AH2 + O2 -> ? + A + H2O (substrate binding structure and nonproductive conformation, overview); arachidonate + AH2 + O2 -> prostaglandin H2 + A + H2O (substrate binding structure and nonproductive conformation, overview); although arachidonic acid is the preferred substrate, other fatty acids are oxygenated by the isozymes with varying efficiencies. The substrates bind in different conformations in each monomer constituting the homodimer in their respective structures such that one monomer exhibits nonproductive binding and the other productive binding of the substrate in the cyclooxygenase channel, Arg120 and Leu531 play a role, overview
Cofactors: heme
KM: Michaelis-Menten kinetics, overview; 0.00295 mM for arachidonate (pH 8.0, 25°C, COX-2 mutant L531P); 0.00365 mM for arachidonate (pH 8.0, 25°C, COX-2 mutant L531A); 0.00514 mM for arachidonate (pH 8.0, 25°C, COX-2 wild-type COX-2 and mutant N580A); 0.00945 mM for (5Z,8Z,11Z,14Z,17Z)-eicosapentaenoic acid (pH 8.0, 25°C, COX-2 mutant N580A); 0.0368 mM for (4Z,7Z,10Z,13Z,16Z,19Z)-Docosahexaenoic acid (pH 8.0, 25°C, COX-2 mutant N580A)
kcat: 3.45 s-1 for (4Z,7Z,10Z,13Z,16Z,19Z)-Docosahexaenoic acid (pH 8.0, 25°C, COX-2 mutant N580A); 8.7 s-1 for (5Z,8Z,11Z,14Z,17Z)-eicosapentaenoic acid (pH 8.0, 25°C, COX-2 mutant N580A); 27 s-1 for arachidonate (pH 8.0, 25°C, COX-2 mutant N580A)
kcat/KM: 9 mM-1 s-1 for (4Z,7Z,10Z,13Z,16Z,19Z)-Docosahexaenoic acid (pH 8.0, 25°C, COX-2 mutant N580A); 920 mM-1 s-1 for (5Z,8Z,11Z,14Z,17Z)-eicosapentaenoic acid (pH 8.0, 25°C, COX-2 mutant N580A); 5240 mM-1 s-1 for arachidonate (pH 8.0, 25°C, COX-2 mutant N580A)
Localisation: membrane (associated)
Post-translational modification: glycoprotein
Variants: L531A (site-directed mutagenesis, the mutant shows reduced Vmax and Km with arachidonate compared to the wild-type COX-2); L531F (site-directed mutagenesis, the mutant shows reduced Vmax and Km with arachidonate compared to the wild-type COX-2); L531P (site-directed mutagenesis, the mutant shows reduced Vmax and Km with arachidonate compared to the wild-type COX-2); L531T (site-directed mutagenesis, the mutant shows reduced Vmax and Km with arachidonate compared to the wild-type COX-2); N580A (site-directed mutagenesis, crystal structure determination with bound substrates, overview)
Subunits: homodimer
pH optimum: 8 (assay at)
Temperature optimum: 25 °C (assay at)
Crystal structure: arachidonic acid, eicosapentaenoic acid, and docosahexaenoic acid bound to Co3+-protoporphyrin IX-reconstituted recombinant His-tagged isozyme COX-2 mutant N580A, 0.003 ml of 3 mg/ml protein in 25 mM Tris, pH 8.0, 150 mM NaCl, and 0.53% w/v beta-octylglucoside is mixed with 0.003 ml of reservoir solution containing 23-34% polyacrylic acid 5100, 100 mM HEPES, pH 7.5, 20 mM MgCl2, and 0.6% w/v beta-octylglucoside, equilibration over reservoir solution without beta-octylglucoside, 23°C, 3 days to 4 weeks, X-ray diffraction structure determination and analysis at 2.1 A, 2.4 A, and 2.65 A resolution, respectively
Cloning: expression of His-tagged wild-type and mutant COX-2 proteins
Purification: recombinant His-tagged wild-type and mutant COX-2 proteins by nickel affinity chromatography and gel filtration
Renaturation: the purified recombinant apoenzyme is reconstituted with Co3+-protoporphyrin IX and fatty acid substrate to generate the appropriate enzyme-substrate complexes for X-ray crystallographic analyses
Names used: COX-1; COX-2; cyclooxygenase-2

Liu, W.; Poole, E.M.; Ulrich, C.M.; Kulmacz, R.J. Polymorphic human prostaglandin H synthase-2 proteins and their interactions with cyclooxygenase substrates and inhibitors (2010), Pharmacogenomics J., 11, 337-347.
Organisms: Homo sapiens
Natural substrates and products: PGHS-2 also shows cyclooxygenase activity
Inhibitors (-): nimesulide (inhibits the cyclooxygenase activity, a COX-2-specific inhibitor)
Function: physiological function (PGHS-2 also shows cyclooxygenase activity, which is implicated in colorectal cancer)
Source tissue: colorectal cancer cell
Variants: E488G (site-directed mutagenesis, the mutant shows reduced sensitivity to the cyclooxygenase inhibitor nimesulide compared to the wild-type enzyme. The activity with eicosapentaenoate is altered); G587R (site-directed mutagenesis, the mutant shows reduced sensitivity to the cyclooxygenase inhibitor nimesulide compared to the wild-type enzyme. The activity with eicosapentaenoate is not affected); R228H (site-directed mutagenesis, the mutant shows reduced sensitivity to the cyclooxygenase inhibitor nimesulide compared to the wild-type enzyme. The activity with eicosapentaenoate is not affected); V511A (site-directed mutagenesis, the mutant shows reduced sensitivity to the cyclooxygenase inhibitor nimesulide compared to the wild-type enzyme. The activity with eicosapentaenoate altered)
Names used: PGHS-2; prostaglandin H synthase-2

Ramkissoon, A.; Wells, P.G. Human prostaglandin H synthase (hPHS)-1 and hPHS-2 in amphetamine analog bioactivation, DNA oxidation, and cytotoxicity (2011), Toxicol. Sci., 120, 154-162.
Organisms: Homo sapiens
Natural substrates and products: arachidonate + AH2 + O2 -> prostaglandin H2 + A + H2O
Activators (+): arachidonate
Inhibitors (-): Acetylsalicylic acid (an irreversible inhibitor of both hPHS-1 and hPHS-2); DUP-697 (a PHS-2-specific inhibitor); SC-560 (a PHS-1-specific inhibitor)
Function: neurotoxicity of the amphetamine analogues methamphetamine and 3,4-methylenedioxyamphetamine, the active metabolite of ecstasy, may involve their prostaglandin H synthase-dependent bioactivation to free radical intermediates that generate reactive oxygen species and oxidatively damage cellular macromolecules. The activation effect is blocked by irreversible enzyme inhibitor acetylsalicylic acid, overview
pH optimum: 7.4 (assay at)
Temperature optimum: 37 °C (assay at)
Cloning: stable expression of PHS-1 and PHS-2 in CHO-K1 cells
Names used: PHS-1; PHS-2; prostaglandin H synthase

Varvas, K.; Kasvandik, S.; Hansen, K.; Jaerving, I.; Morell, I.; Samel, N. Structural and catalytic insights into the algal prostaglandin H synthase reveal atypical features of the first non-animal cyclooxygenase (2013), Biochim. Biophys. Acta, 1831, 863-871.
Organisms: Agarophyton vermiculophyllum, Coccotylus truncatus
Protein: I6VVK9 (collected from the coast of Kanagawa Prefecture in Tokyo Bay) [Agarophyton vermiculophyllum]; I6VCP8 (collected on the coast of the Baltic Sea in Kassari Bay) [Coccotylus truncatus]
Natural substrates and products: arachidonate + AH2 + 2 O2 -> prostaglandin G2 + A + ? [Agarophyton vermiculophyllum]; arachidonate + AH2 + 2 O2 -> prostaglandin H2 + A + H2O [Agarophyton vermiculophyllum]
Substrates and products: arachidonate + reduced N,N,N',N'-tetramethylphenylenediamine + 2 O2 -> prostaglandin G2 + oxidized N,N,N',N'-tetramethylphenylenediamine + ? [Agarophyton vermiculophyllum]; arachidonate + reduced N,N,N',N'-tetramethylphenylenediamine + 2 O2 -> prostaglandin H2 + oxidized N,N,N',N'-tetramethylphenylenediamine + H2O [Agarophyton vermiculophyllum]
Cofactors: heme (ferric heme, heme content of the purified recombinant GvPGHS determined by a pyridine-hemochromogen assay is 0.39 mol of heme/mol of GvPGHS monomer) [Agarophyton vermiculophyllum]
Metals and ions: Fe2+ (ferric heme enzyme) [Agarophyton vermiculophyllum]
Inhibitors (-): algal PGHS is not inhibited by non-steroidal anti-inflammatory drugs that inhibit the mammalian enzymes [Agarophyton vermiculophyllum]
KM: Michaelis-Menten kinetics [Agarophyton vermiculophyllum]
Function: evolution (the algal PGHS lacks structural elements identified in all known animal PGHSs, such as epidermal growth factor-like domain and helix B in the membrane binding domain. The key residues of animal PGHS, like catalytic Tyr385 and heme liganding His388 are conserved in the algal enzyme, but the amino acid residues shown to be important for substrate binding and coordination, and the target residues for nonsteroidal anti-inflammatory drugs, Arg120, Tyr355, and Ser530, are not found at the appropriate positions in the algal sequences. The preferred substrate for the algal PGHS is arachidonic acid with cyclooxygenase reaction rate remarkably higher than values reported for mammalian PGHS isoforms) [Agarophyton vermiculophyllum]
Localisation: membrane (bound) [Agarophyton vermiculophyllum]
Subunits: structure comparisons, overview [Agarophyton vermiculophyllum]; tetramer (4 * 63500, recombinant His-tagged enzyme, SDS-PAGE) [Agarophyton vermiculophyllum]
Molecular weight: 63500 Da (4 * 63500, recombinant His-tagged enzyme, SDS-PAGE) [Agarophyton vermiculophyllum]; 330000 Da (about, recombinant His-tagged enzyme, gel filtration) [Agarophyton vermiculophyllum]
pH optimum: 8 (cyclooxygenase activity assay at) [Agarophyton vermiculophyllum]
Temperature optimum: 25 °C (cyclooxygenase activity assay at) [Agarophyton vermiculophyllum]
Cloning: PGHS DNA and amiino acid sequence determination and analysis, sequence comparisons [Coccotylus truncatus]; PGHS DNA and amino acid sequence determination and analysis, sequence comparisons, functional expression of His-tagged enzyme in Escherichia coli strain BL21(DE3)RP [Agarophyton vermiculophyllum]
Purification: recombinant His-tagged enzyme 138fold from Escherichia coli strain BL21(DE3)RP membranes by nickel affinity chromatography, and anion exchange chromatography [Agarophyton vermiculophyllum]
Names used: PGHS [Agarophyton vermiculophyllum, Coccotylus truncatus]; prostaglandin H synthase [Agarophyton vermiculophyllum, Coccotylus truncatus]

Joseph, T.; Zalenskaya, I.A.; Sawyer, L.C.; Chandra, N.; Doncel, G.F. Seminal plasma induces prostaglandin-endoperoxide synthase (PTGS) 2 expression in immortalized human vaginal cells: involvement of semen prostaglandin E2 in PTGS2 upregulation (2013), Biol. Reprod., 88, 13.
Organisms: Homo sapiens
Protein: PTGS2 (P35354)
Function: seminal plasma-induced PTGS2 expression is mediated by intracellular signaling pathways involving MAPKs and NF-kappaB. Depending on cell type and stimulus, different intracellular signaling pathways are involved in inflammation and PTGS2 expression
Expression: up-regulated (seminal plasma induces prostaglandin-endoperoxide synthase 2 expression in immortalized human vaginal cells, involvement of semen prostaglandin E2 in PTGS2 upregulation. Expression of prostaglandin-endoperoxide synthase 2, i.e. cyclooxygenase 2, in human vaginal cells in response to toll-like receptor ligands and other proinflammatory stimuli. Seminal prostaglandin-E2 is one of the major factors in PTGS2 induction)
Source tissue: cervical mucosa; cervicovaginal cell (seminal plasma induces and potentiates the expression of PTGS2 in cervicovaginal cells and tissues); quantitative RT-PCR enzyme expression and immunohistochemic analysis, overview; VK-2/E6E7 cell (vaginal cell line, expression of prostaglandin-endoperoxide synthase 2, i.e. cyclooxygenase 2, in human vaginal cells in response to toll-like receptor ligands and other proinflammatory stimuli, such vaginal mucosal irritant nonoxynol-9, in a synergistic manner)
Cloning: quantitative RT-PCR enzyme expression analysis
Names used: COX-2; cyclooxygenase 2; prostaglandin-endoperoxide synthase 2; PTGS 2

Tsikas, D.; Suchy, M.T.; Niemann, J.; Tossios, P.; Schneider, Y.; Rothmann, S.; Gutzki, F.M.; Froelich, J.C.; Stichtenoth, D.O. Glutathione promotes prostaglandin H synthase (cyclooxygenase)-dependent formation of malondialdehyde and 15(S)-8-iso-prostaglandin F2? (2012), FEBS Lett., 586, 3723-3730.
Organisms: Homo sapiens
Protein: PTGS1 (P23219), PTGS2 (P35354)
Natural substrates and products: arachidonate + AH2 + 2 O2 -> prostaglandin G2 + A + ?; arachidonate + AH2 + 2 O2 -> prostaglandin H2 + A + H2O; activity with arachidonate in presence of glutathione leads to formation of malondialdehyde and (15S)-8-iso-prostaglandin F2alpha
Activators (+): glutathione (promotes prostaglandin H synthase-dependent formation of oxidative stress biomarkers malondialdehyde and 15(S)-8-iso-prostaglandin F2alpha)
Function: physiological function (prostaglandin H synthases or cyclooxygenases catalyse the peroxidation of arachidonic acid to PGG2 and PGH2 which are further converted to a series of prostaglandins and thromboxane A2. The enzyme catalyzes formation of oxidative stress biomarkers malondialdehyde and 15(S)-8-iso-prostaglandin F2alpha, and other F2-isoprostanes, promoted by glutathione)
Names used: COX; COX-1; COX-2; cyclooxygenase; cyclooxygenase-1; cyclooxygenase-2; PG H synthase; PGHS; PGHS-1; PGHS-2; prostaglandin H synthase

Zerani, M.; Catone, G.; Betti, G.; Parillo, F. Immunopresence and functional activity of prostaglandin-endoperoxide synthases and nitric oxide synthases in bovine corpora lutea during diestrus (2013), Folia Morphol. (Praha), 72, 36-40.
Organisms: Bos taurus
Protein: PTGS1 (O62664), PTGS2 (O62698)
Function: physiological function (prostaglandin-endoperoxide synthases and nitric oxide synthases regulate the bovine corpea lutea life span mainly during the transition from the luteotrophic to the luteolytic phase)
Localisation: cytoplasm (PTGS1)
Source tissue: corpus luteum (PTGS1 enzyme activity is higher in late corpora lutea and lower in regressive ones); corpus luteum (PTGS2 increases from early to late corpora lutea and lowers in regressive ones); large luteal cell (PTGS2, during early, mid, and late stages); small luteal cell (PTGS1)
Names used: prostaglandin-endoperoxide synthase 1; prostaglandin-endoperoxide synthase 2; PTGS1; PTGS2

Trostchansky, A.; Bonilla, L.; Thomas, C.P.; ODonnell, V.B.; Marnett, L.J.; Radi, R.; Rubbo, H. Nitroarachidonic acid, a novel peroxidase inhibitor of prostaglandin endoperoxide H synthases 1 and 2 (2011), J. Biol. Chem., 286, 12891-12900.
Organisms: Homo sapiens
Protein: PTGS1 (P23219), PTGS2 (P35354) (PTGS1 (P23219): isozyme PGHS-1; PTGS2 (P35354): isozyme PGHS-2)
Natural substrates and products: arachidonate + AH2 + 2 O2 -> prostaglandin H2 + A + H2O
Substrates and products: arachidonate + reduced N,N,N',N'-tetramethylphenylenediamine + 2 O2 -> prostaglandin H2 + oxidized N,N,N',N'-tetramethylphenylenediamine + H2O; PGHS-1 also exhibits peroxidase activity; PGHS-2 also exhibits peroxidase activity
Cofactors: iron-protoporphyrin IX (each subunit contains a molecule of Fe3+-protoporphyrin IX noncovalently attached to the enzyme, the heme group is essential for both enzyme activities)
Metals and ions: Iron (each subunit contains a molecule of Fe3+-protoporphyrin IX noncovalently attached to the enzyme, the heme group is essential for both enzyme activities, the cofactor is released by induction of inhibitor nitroarachidonic acid)
Inhibitors (-): 12-nitroarachidonic acid (nitro-fatty acid inhibition is due to a slow, tightly binding mechanism, it inhibits oxygenase and peroxidase activity PGHS-1, kinetics, overview. Inactivation of PGHS by nitroarachidonic acid involves two sequential steps: an initial reversible binding event, followed by a practically irreversible event leading to an inactivated enzyme. Inactivation is associated with irreversible disruption of heme binding to the protein, the inhibitor induces heme release from Fe2+-protoporphyrin-PGHS-1. In activated human platelets, nitroarachidonic acid significantly decreases PGHS-1-dependent thromboxane B2 formation in parallel with a decrease in platelet aggregation); 14-nitroarachidonic acid (nitro-fatty acid inhibition is due to a slow, tightly binding mechanism, it inhibits oxygenase and peroxidase activity PGHS-1, kinetics, overview. Inactivation of PGHS by nitroarachidonic acid involves two sequential steps: an initial reversible binding event, followed by a practically irreversible event leading to an inactivated enzyme. Inactivation is associated with irreversible disruption of heme binding to the protein, the inhibitor induces heme release from Fe2+-protoporphyrin-PGHS-1. In activated human platelets, nitroarachidonic acid significantly decreases PGHS-1-dependent thromboxane B2 formation in parallel with a decrease in platelet aggregation); 15-nitroarachidonic acid (nitro-fatty acid inhibition is due to a slow, tightly binding mechanism, it inhibits oxygenase and peroxidase activity PGHS-1, kinetics, overview. Inactivation of PGHS by nitroarachidonic acid involves two sequential steps: an initial reversible binding event, followed by a practically irreversible event leading to an inactivated enzyme. Inactivation is associated with irreversible disruption of heme binding to the protein, the inhibitor induces heme release from Fe2+-protoporphyrin-PGHS-1. In activated human platelets, nitroarachidonic acid significantly decreases PGHS-1-dependent thromboxane B2 formation in parallel with a decrease in platelet aggregation); 9-nitroarachidonic acid (nitro-fatty acid inhibition is due to a slow, tightly binding mechanism, it inhibits oxygenase activity and peroxidase activity of PGHS-1, kinetics, overview. Inactivation of PGHS by nitroarachidonic acid involves two sequential steps: an initial reversible binding event, followed by a practically irreversible event leading to an inactivated enzyme. Inactivation is associated with irreversible disruption of heme binding to the protein, the inhibitor induces heme release from Fe2+-protoporphyrin-PGHS-1. In activated human platelets, nitroarachidonic acid significantly decreases PGHS-1-dependent thromboxane B2 formation in parallel with a decrease in platelet aggregation); no inhibition of PGHS-2 oxygenase activity by 9-nitro-, 12-nitro-, 14-nitro, and 15-nitroarachidonic acid and by nitrooleic acid and nitrolinoleic acid; other nitro fatty acids tested, such as nitrooleic acid and nitrolinoleic acid, are unable to inhibit the enzyme activity
Ki: inhibition kinetics of the isozymes' peroxidase activity, overview
Function: malfunction (PGHS-1 inhibition in activated human plateletts significantly decreases PGHS-1-dependent thromboxane B2 formation in parallel with a decrease in platelet aggregation)
Source tissue: blood platelet
Subunits: homodimer (PGHS-1 is a homodimer of 70 kDa whose dimerization is required for structural integrity and catalytic activity); homodimer (PGHS-2 is a homodimer of 70 kDa whose dimerization is required for structural integrity and catalytic activity)
pH optimum: 7.4 (prostaglandin endoperoxide H synthase assay at)
Temperature optimum: 37 °C (prostaglandin endoperoxide H synthase assay at)
Names used: COX; PGHS; prostaglandin endoperoxide H synthase; prostaglandin endoperoxide H synthase 1; prostaglandin endoperoxide H synthase 2